Catenin beta-1 (gene CTNNB1, UniProt P35222, HMDBP02169, locus 3p21); also called Beta-catenin

Organism: Homo sapiens
Type: enzyme
Location: Nucleus; Cytoplasm; Cytoplasm; cytoskeleton; Cell junction; adherens junction
General function: Involved in binding
Specific function: Involved in signal transduction through the Wnt pathway. Nuclear beta-catenin it involved in transcriptional regulation by association with transcription factors of the TCF/LEF family
Domains: Arm (PF00514)

Associated metabolites:
Lithium; Urea (PMID 17139284, 17016423, 10592235)

Gene Ontology:
Function: binding

References:
PMID 14702039, PMID 15489334, PMID 17081983, PMID 19413330, PMID 17487921, PMID 18220336, PMID 11389839, PMID 19816403, PMID 12830000, PMID 17524503, PMID 7806582, PMID 12019147, PMID 7982500, PMID 9020842, PMID 10029085, PMID 10187801, PMID 10966653, PMID 11703283, PMID 11751639, PMID 11279024, PMID 11590244, PMID 11389840, PMID 12501215, PMID 12051714, PMID 12297051, PMID 12027456, PMID 11834740, PMID 12077367, PMID 12420223, PMID 10679188, PMID 14595118, PMID 16858403, PMID 17289029, PMID 18378692, PMID 20164195, PMID 19996314, PMID 11136974, PMID 11713475, PMID 11713476, PMID 12408824, PMID 9065402, PMID 9927029, PMID 10398436, PMID 10391090, PMID 10655994, PMID 10192393, PMID 10435629, PMID 10666372